Text mining of the figure suggests these Homo sapiens genes: EGFR, ZEB1, CDH1
Text mining of the figure suggests these Mus musculus genes: Egfr, Zeb1, Cdh1

Caption: Schematic representation of the proposed model. (A) The E3 ubiquitin ligase Cbl-b is expressed at low levels in high-invasive MDR gastric cancer and breast cancer cells. EGFR-activated ERK/Akt enhanced the expression of the E-cadherin transcription repressor ZEB1 through the downregulation of miR-200c. Downregulation of E-cadherin led to EMT and tumor metastasis. (B) Overexpression of Cbl-b inhibited EGFR and the downstream ERK/Akt signal by the ubiquitination and degradation of EGFR. Inactivation of the EGFR pathway decreased the expression of the E-cadherin transcription repressor ZEB1 through the upregulation of miR-200c. E-cadherin is upregulated, and EMT and tumor metastasis are repressed.
Paper: E3 Ubiquitin Ligase Cbl-b Prevents Tumor Metastasis by Maintaining the Epithelial Phenotype in Multiple Drug-Resistant Gastric and Breast Cancer Cells. Ling Xu, et al. Neoplasia. 2017 Apr;19(4):374-382. PMC5362152, F7
Pathway figure: Schematic representation of the proposed model
